Reaction: penicillin hydrolase
KEGG reaction R06363

Equation
Penicillin + H2O <=> Penicilloic acid

Compounds
- H2O (C00001, H2O)
- Penicillin (C00395, C9H11N2O4SR)
- Penicilloic acid (C06567, C8H13N2O4SR)

Substrate-product pairs
- Penicillin / Penicilloic acid (RC01499)

Pathways
- Penicillin and cephalosporin biosynthesis (map00311)
- Biosynthesis of secondary metabolites (map01110)

Enzymes
- beta-lactamase (EC 3.5.2.6)

Orthologs
- beta-lactamase class C (ampC, K01467): E. coli ampC
- beta-lactamase class A (penP, K17836)
- metallo-beta-lactamase class B (bla2, blm, K17837)
- beta-lactamase class D (oxa, K17838)
- beta-lactamase class A TEM (blaTEM, K18698)
- beta-lactamase class A SHV (blaSHV, K18699)
- beta-lactamase class A BlaZ (blaZ, K18766)
- beta-lactamase class A CTX-M (blaCTX-M, K18767)
